Pathway figure: Gcn4 co-ordinates morphogenetic and metabolic responses to amino acid starvation in Candida albicans
Paper: Gcn4 co-ordinates morphogenetic and metabolic responses to amino acid starvation in Candida albicans. Gyanendra Tripathi, et al. EMBO J. 2002 Oct 15;21(20):5448-5456. PMC129063, F8

Caption: Fig. 8. Models describing the relationship between CaGcn4, morphogenetic signalling and general amino acid control in C.albicans. Amino acid starvation induces CaGcn4, which activates the transcription of amino acid biosynthetic genes in an Efg1-independent fashion via the GCRE element in their promoters. Ras1 stimulates morphogenesis via both Ras-cAMP (Efg1) and MAPK (Cph1) pathways, but does not activate amino acid biosynthetic gene expression. CaGcn4 stimulates morphogenesis by interacting with the Ras-cAMP pathway. CaGcn4 might act downstream in concert with a Ras1-dependent factor. Alternatively, CaGcn4 might act upstream of Ras1, activating the pathway specifically in response to amino acid starvation (see text). Hence, CaGcn4 coordinates morphogenetic and GCN-like responses following amino acid starvation in C.albicans.
